Automatic matches of the figure's words to Homo sapiens gene names (unchecked): GRIN1, GRIN3B, CREB3L2, MAPK3, RYR1, GRIN2A, CREB3L3, CREB5, MAPK1, GRIN2C, GRIN2D, CREB3L4, GRIN2B, CREM, CREB3L1, ATF1, GRIN3A, CREB3, CREB1, ATF2

Caption: Proposed model to illustrate the potential role of neuronal RyR as coincidence detectors of a simultaneous increase in [Ca2+] and ROS/RNS. As discussed in the text, stimulation of postsynaptic NMDA receptors (NMDAR) in hippocampal neurons elicits Ca2+ entry and promotes ROS generation; the resulting localized [Ca2+] increase stimulates the Ca2+-dependent neuronal NO synthase that is attached to the postsynaptic membrane, resulting in the generation of NO and possibly of other NO-derived RNS. The model proposes that the concomitant local increases in Ca2+ and ROS/RNS activate jointly RyR-mediated Ca2+ release from the endoplasmic reticulum (ER), generating larger Ca2+ signals. The resulting RyR-mediated Ca2+ signals would stimulate Ca2+-dependent signalling cascades, such as the Ras MAP kinase pathway, producing increased ERK1/2 phosphorylation. Translocation of phospho-ERK1/2 (P-ERK1/2) to the nucleus (N) would stimulate the sustained phosphorylation of the transcription factor CREB, which is a requisite for transcription of genes involved in synaptic plasticity. According to this model, cross talk between Ca2+ and redox signals through joint stimulation of RyR-mediated Ca2+ release may play a key role in hippocampal synaptic plasticity. Furthermore, conditions that promote oxidative/nitrosative stress may result in excessive stimulation of RyR-mediated Ca2+ release that if unchecked can provoke pathological responses and neuronal death.
Paper: Cross talk between Ca2+ and redox signalling cascades in muscle and neurons through the combined activation of ryanodine receptors/Ca2+ release channels. Cecilia Hidalgo. Philos Trans R Soc Lond B Biol Sci. 2005 Dec 29;360(1464):2237-2246. PMC1569589, Figure 3
Pathway figure: Proposed model to illustrate the potential role of neuronal RyR as coincidence detectors of a simultaneous increase in [Ca2+] and ROS/RNS
